Ortholog: 3'-dehydrocarminate deglycosidase
KEGG ortholog K26912
Symbol: carB
EC: 4.1.99.28
